DDHD1: pathway-derived functional interactions
Reactome functional interaction network. Organism: Homo sapiens.

DDHD1 is functionally linked, without direction, to [same complex] DDHD2.